Kinetic measurements of one enzymatic reaction
Baliospermum montanum: (S)-hydroxynitrile lyase (EC 4.1.2.47).
  forward direction; rate law Michaelis-Menten; recombinant; pH 4, 25 °C; Vmax 0.001667 mol s^-1 g^-1, kcat/Km(3-Methylbenzaldehyde) 3410 M^-1 s^-1, Km(3-Methylbenzaldehyde) 0.0144 M, kcat 49.2 s^-1

Reaction: Cyanide + 3-Methylbenzaldehyde <-> (2S)-Hydroxy-(3-methylphenyl)acetonitrile (SABIO-RK)